Relations of Homo sapiens TMEM128 in Comparative Toxicogenomics Database, through Pathway Commons
This database curates links between chemicals and genes. Its gene-to-gene pairs are inferred by rule, often only because both genes are linked to the same chemical, so the cited papers may not show a direct effect.

TMEM128 has its expression controlled by PPARA [PMID 19710929].
TMEM128 has its state changed by ABCC1 [PMID 12018890, 23052202, 26598702]; AQP9 [PMID 15336539, 16968895, 19100828, 23563754, 25953102, 26598702]; CSF3 [PMID 22940758, 26598702]; SLC2A1 [PMID 17064664, 26598702].
TMEM128 is affected by Arsenic Trioxide [PMID 26598702]; Lactic Acid [PMID 30851411]; benzo[a]pyrene [PMID 27901495]; copper(II) sulfate [PMID 19549813]; cyclosporin A [PMID 25562108]; ivermectin [PMID 32959892]; methyl methanesulfonate [PMID 23649840]; pirinixic acid [PMID 19710929]; potassium chromate [PMID 22714537]; quercetin [PMID 21632981]; quinolin-8-ol [PMID 21632981]; rotenone [PMID 33512557]; testosterone [PMID 33359661]; valproic acid [PMID 23179753, 25979313].